hsa-miR-3141
Homo sapiens, miRTarBase

Content: experimentally tested microRNA to target interactions; genes are those of the organism named

Weak evidence from HITS-CLIP, PMID 19536157 (4):
HRNR, MIDN, UNC13A, VASP

Weak evidence from HITS-CLIP, PMID 23313552 (1):
- MTA1 (metastasis associated 1)

Weak evidence from HITS-CLIP, PMID 23706177 (1):
- CPM (carboxypeptidase M)

Weak evidence from PAR-CLIP, PMID 20371350 (3):
- RPP25 (ribonuclease P/MRP subunit p25)
- AFG1L (AFG1 like ATPase)
- STK11 (serine/threonine kinase 11)

Weak evidence from PAR-CLIP, PMID 22291592 (1):
BAIAP3

Weak evidence from PAR-CLIP, PMID 23592263 (21):
HMGXB4, CPLX1, NRGN, BCR, HMX1, ARC, POFUT2, ZNF85, CITED4, MRPL12, MEN1, TMBIM4, UBOX5, KHSRP, BRSK2, CALR, FASTK, DNLZ, ELAVL3, SCAMP4, PTK7

Weak evidence from PAR-CLIP, PMID 24398324 (1):
RAX

Weak evidence from PAR-CLIP, PMID 26701625 (16):
ASB16 CRABP2 CTXN1 ELFN2 FBXL16 H2AX JAKMIP3 JUND MTSS2 NFIX OGDH PEX26 SFN SURF4 ZCCHC3 ZNF787

Weak evidence from PAR-CLIP, PMID 27292025 (2):
MNT LGALS3BP
